tRNA with a 3' cytidine (cpd20338) in ModelSEED biochemistry

formula C19H27N3O17P2R2, charge -2

KEGG C19078

Formed in:
- CTP + tRNA precursor <=> PPi + tRNA with a 3' cytidine (rxn16220, EC 2.7.7.72)
Consumed in:
- CTP + tRNA with a 3' cytidine <=> PPi + tRNA with a 3' CC end (rxn16221, EC 2.7.7.72)